Reaction: 2-oxoglutarate + 5 H(+) + Antibiotic JI-20A + H2O2 = gentamicin X2 + O2 + L-glutamate
Mass and charge balanced.
Compounds:
- 2-oxoglutarate (MNXM1368744; chebi:16810), C5H4O5, charge -2, SMILES O=C([O-])CCC(=O)C(=O)[O-]
- H(+) (MNXM1; mnx:PROTON), H, charge 1, SMILES [H+]
- Antibiotic JI-20A (MNXM42250; chebi:81281), C19H39N5O9, charge 0, SMILES CN[C@@H]1[C@@H](O)[C@@H](O[C@@H]2[C@@H](O)[C@H](O[C@H]3O[C@H](CN)[C@@H](O)[C@H](O)[C@H]3N)[C@@H](N)C[C@H]2N)OC[C@]1(C)O
- H2O2 (MNXM732620; chebi:16240), H2O2, charge 0, SMILES [H]OO[H]
- gentamicin X2 (MNXM54877; chebi:195255), C19H42N4O10, charge 4, SMILES C[NH2+][C@@H]1[C@@H](O)[C@@H](O[C@@H]2[C@@H](O)[C@H](O[C@H]3O[C@H](CO)[C@@H](O)[C@H](O)[C@H]3[NH3+])[C@@H]([NH3+])C[C@H]2[NH3+])OC[C@]1(C)O
- O2 (MNXM735438; chebi:15379), O2, charge 0, SMILES O=O
- L-glutamate (MNXM741173; chebi:29985), C5H8NO4, charge -1, SMILES [NH3+][C@@H](CCC(=O)[O-])C(=O)[O-]

The same reaction in each source database:
- MetaCyc: gentamicin X2 + dioxygen + L-glutamate => JI-20A + hydrogen peroxide + 2-oxoglutarate
- ModelSEED: O2 + L-Glutamate + Gentamicin X2 = 2-Oxoglutarate + H2O2 + JI-20A

Names: RXN-13236.c

Source identifiers: MetaCyc RXN-13236, ModelSEED rxn23490
MetaNetX MNXR117960
